Bile Acid Biosynthesis
Source: PathBank, through Pathway Commons. Organism: Homo sapiens.
Genes (16): ACOX2, AKR1C4, AKR1D1, BAAT, CH25H, CYP27A1, CYP39A1, CYP46A1, CYP7A1, CYP7B1, CYP8B1, HSD17B4, HSD3B7, LIPA, SCP2, SLC27A5
Small molecules (51): (24S)-24-hydroxycholesterol; (25R)-cholest-5-ene-3beta,26-diol; 24R-cholest-5-en-3beta,7-alpha,24-triol; 25-hydroxycholesterol; 3alpha,7alpha,12alpha,24-tetrahydroxy-5beta-cholestan-26-oyl-CoA; 3alpha,7alpha,12alpha-trihydroxy-24-oxo-5beta-cholestan-26-oyl-CoA; 3alpha,7alpha,12alpha-trihydroxy-5beta-cholest-24-en-26-oyl-CoA; 3alpha,7alpha,12alpha-trihydroxy-5beta-cholestan-26-al; 3alpha,7alpha,12alpha-trihydroxy-5beta-cholestan-26-oic acid; 3alpha,7alpha,24-trihydroxy-5beta-cholestan-26-oyl-CoA; 3alpha,7alpha-dihydroxy-5beta-cholest-24-enoyl-CoA; 3alpha,7alpha-dihydroxy-5beta-cholestan-26-al; 3alpha,7alpha-dihydroxy-5beta-cholestan-26-oic acid; 3alpha,7alpha-dihydroxy-5beta-cholestan-26-oyl-CoA; 3beta,7alpha-Dihydroxy-5-cholestenoate; 3beta-hydroxycholest-5-en-26-oic acid; 5beta-cholestane-3alpha,7alpha,12alpha,26-tetrol; 5beta-cholestane-3alpha,7alpha,12alpha-triol; 5beta-cholestane-3alpha,7alpha,26-triol; 5beta-cholestane-3alpha,7alpha-diol; 5beta-cyprinol sulfate; 7 α,26-Dihydroxy-4-cholesten-3-one; 7alpha,12alpha-dihydroxy-5beta-cholestan-3-one; 7alpha,12alpha-dihydroxycholest-4-en-3-one; 7alpha,25-dihydroxycholesterol; 7alpha,26-dihydroxycholesterol; 7alpha-hydroxy-3-oxo-4-cholestenoic acid; 7alpha-hydroxy-5beta-cholestan-3-one; 7alpha-hydroxycholest-4-en-3-one; 7alpha-hydroxycholesterol; ATP; CE(22:2(13Z,16Z)); Coenzyme A; acceptor; chenodeoxycholic acid; chenodeoxycholoyl-CoA; cholesterol; cholic acid; choloyl-CoA; diphosphate(4-); electron donor; glycine; glycochenodeoxycholic acid; glycocholate; hexadecanoic acid; hydrogen acceptor; hydrogen donor; propionyl-CoA; taurine; taurochenodeoxycholic acid; taurocholic acid
These relations were computed from reaction records, so a cited paper may support only one of the underlying steps.

Network:
- ACOX2 catalyses a step that precedes the step catalysed by HSD17B4 [PMID 8387517, 8902629, 8943006, 9089413, 9271077, 10709654 and 3 more].
- AKR1C4 catalyses a step that precedes the step catalysed by CYP27A1.
- AKR1D1 catalyses a step that precedes the step catalysed by AKR1C4 [PMID 7508385, 11158055, 12543708, 12604236, 18624455]; CYP8B1.
- BAAT catalyses a step that precedes the step catalysed by SLC27A5 [PMID 2037576, 8034703, 9153233, 10092594, 10479480, 10578051 and 18 more].
- CYP27A1 catalyses a step that precedes the step catalysed by CYP7B1 [PMID 8443234, 8496670, 9215552, 9660774, 10588945, 11408283 and 8 more]; SLC27A5.
- CYP46A1 catalyses a step that precedes the step catalysed by CYP39A1 [PMID 10377398, 10748047, 11969205, 14640697].
- CYP7A1 catalyses a step that precedes the step catalysed by HSD3B7 [PMID 2384150, 9802883, 10588945, 11067870, 12093894, 12543708 and 2 more].
- CYP7B1 catalyses a step that precedes the step catalysed by CYP27A1, CYP7A1; HSD3B7 [PMID 2384150, 9802883, 10588945, 11067870, 12093894, 12543708 and 1 more].
- CYP8B1 catalyses a step that precedes the step catalysed by AKR1D1 [PMID 1400444, 7508385, 10051404, 12543708].
- HSD17B4 catalyses a step that precedes the step catalysed by ACOX2 [PMID 7775433, 10407780, 11181649]; SCP2 [PMID 1679347, 1703300, 7487879, 8188243, 8656081, 8902629 and 12 more].
- HSD3B7 catalyses a step that precedes the step catalysed by CYP8B1 [PMID 1400444, 10051404, 11067870, 12679481].
- LIPA catalyses a step that precedes the step catalysed by CYP46A1, CYP7A1, CYP7B1.
- CE(22:2(13Z,16Z)) is consumed under control of LIPA.
- Coenzyme A is consumed under control of SCP2, SLC27A5.
- acceptor is consumed under control of ACOX2 [PMID 8387517].
- glycine is consumed under control of BAAT [PMID 11980911].
- 3alpha,7alpha-dihydroxy-5beta-cholestan-26-oyl-CoA is consumed under control of ACOX2 [PMID 8387517, 8943006].
- choloyl-CoA is consumed under control of BAAT, SLC27A5.
- taurine is consumed under control of BAAT [PMID 10884298, 11980911].
- cholesterol is consumed under control of CH25H [PMID 9852097]; CYP46A1 [PMID 10377398, 11969205, 14640697, 19286353]; CYP7A1 [PMID 1175606, 2384150, 7925343, 11013305, 12093894, 12543708 and 3 more]; CYP7B1 [PMID 2384150, 12093894, 12543708].
- Each of cholic acid, diphosphate(4-) is consumed under control of SLC27A5.
- Each of 3alpha,7alpha,12alpha-trihydroxy-5beta-cholestan-26-al, 3alpha,7alpha-dihydroxy-5beta-cholestan-26-al, 5beta-cholestane-3alpha,7alpha,26-triol is consumed under control of CYP27A1 [PMID 1708392, 9660774].
- 5beta-cholestane-3alpha,7alpha,12alpha-triol is consumed under control of CYP27A1 [PMID 1708392, 2019602, 7915755, 8827518, 9660774, 16278884].
- Each of 3alpha,7alpha-dihydroxy-5beta-cholestan-26-oic acid, 3alpha,7alpha,12alpha-trihydroxy-5beta-cholestan-26-oic acid is consumed under control of SLC27A5 [PMID 10479480, 10749848, 11980911].
- 5beta-cholestane-3alpha,7alpha,12alpha,26-tetrol is consumed under control of CYP27A1 [PMID 1708392, 9210654, 9660774].
- hydrogen donor is consumed under control of CH25H [PMID 9852097].
- Each of 7alpha-hydroxycholesterol, 7alpha,26-dihydroxycholesterol is consumed under control of HSD3B7 [PMID 11067870, 12679481].
- 7alpha-hydroxycholest-4-en-3-one is consumed under control of CYP8B1 [PMID 1400444, 10051404].
- 7alpha,12alpha-dihydroxy-5beta-cholestan-3-one is consumed under control of AKR1C4 [PMID 11158055, 12543708].
- 7alpha-hydroxy-5beta-cholestan-3-one is consumed under control of AKR1C4 [PMID 11158055, 12543708]; AKR1D1.
- 3alpha,7alpha,12alpha-trihydroxy-24-oxo-5beta-cholestan-26-oyl-CoA is consumed under control of ACOX2; SCP2 [PMID 1703300, 10706581, 12543708].
- Each of 3alpha,7alpha-dihydroxy-5beta-cholest-24-enoyl-CoA, 3alpha,7alpha,24-trihydroxy-5beta-cholestan-26-oyl-CoA, 3alpha,7alpha,12alpha-trihydroxy-5beta-cholest-24-en-26-oyl-CoA is consumed under control of HSD17B4 [PMID 8902629, 16766224].
- 3alpha,7alpha,12alpha,24-tetrahydroxy-5beta-cholestan-26-oyl-CoA is consumed under control of HSD17B4.
- 5beta-cholestane-3alpha,7alpha-diol is consumed under control of CYP27A1 [PMID 1708392, 2019602, 9660774, 11454857].
- 7alpha,12alpha-dihydroxycholest-4-en-3-one is consumed under control of AKR1D1 [PMID 7508385, 12543708].
- chenodeoxycholoyl-CoA is consumed under control of BAAT [PMID 10817395, 10944470, 11454857, 11673457, 11980911]; SLC27A5.
- (24S)-24-hydroxycholesterol is consumed under control of CYP39A1 [PMID 10748047].
- 25-hydroxycholesterol is consumed under control of CYP7B1 [PMID 9802883, 10588945, 18252231, 18855023, 19439420, 21214876].
- (25R)-cholest-5-ene-3beta,26-diol is consumed under control of CYP27A1, CYP7A1, CYP7B1.
- 3beta-hydroxycholest-5-en-26-oic acid is consumed under control of CYP7B1.
- 3beta,7alpha-Dihydroxy-5-cholestenoate is consumed under control of HSD3B7.
- CE(22:2(13Z,16Z)) is used to produce cholesterol, hexadecanoic acid.
- Coenzyme A is used to produce 3alpha,7alpha,12alpha-trihydroxy-24-oxo-5beta-cholestan-26-oyl-CoA, 3alpha,7alpha-dihydroxy-5beta-cholestan-26-oyl-CoA, choloyl-CoA, propionyl-CoA.
- acceptor is used to produce 3alpha,7alpha,12alpha-trihydroxy-5beta-cholest-24-en-26-oyl-CoA, electron donor.
- glycine is used to produce Coenzyme A, glycochenodeoxycholic acid; glycocholate [PMID 3741411, 6884990, 10884298, 12239217, 12543708, 15026425].
- 3alpha,7alpha-dihydroxy-5beta-cholestan-26-oyl-CoA is used to produce 3alpha,7alpha-dihydroxy-5beta-cholest-24-enoyl-CoA [PMID 8387517, 8943006].
- choloyl-CoA is used to produce ATP, Coenzyme A, cholic acid, glycocholate, taurocholic acid.
- taurine is used to produce Coenzyme A, taurochenodeoxycholic acid, taurocholic acid.
- cholesterol is used to produce (25R)-cholest-5-ene-3beta,26-diol, hydrogen acceptor; 7alpha-hydroxycholesterol [PMID 2384150, 12093894, 12543708]; (24S)-24-hydroxycholesterol [PMID 10377398, 11969205, 14640697]; 25-hydroxycholesterol [PMID 9852097].
- cholic acid is used to produce chenodeoxycholic acid.
- 3alpha,7alpha,12alpha-trihydroxy-5beta-cholestan-26-al is used to produce 3alpha,7alpha,12alpha-trihydroxy-5beta-cholestan-26-oic acid [PMID 1591235, 1708392, 5723340, 5914340, 9660774].
- 5beta-cholestane-3alpha,7alpha,12alpha-triol is used to produce 5beta-cholestane-3alpha,7alpha,12alpha,26-tetrol [PMID 271969, 1591235, 1708392, 2019602, 4026854, 7077149 and 1 more].
- 3alpha,7alpha-dihydroxy-5beta-cholestan-26-oic acid is used to produce 3alpha,7alpha-dihydroxy-5beta-cholestan-26-oyl-CoA [PMID 10479480, 10749848, 11980911].
- 5beta-cholestane-3alpha,7alpha,12alpha,26-tetrol is used to produce 3alpha,7alpha,12alpha-trihydroxy-5beta-cholestan-26-al [PMID 1708392, 9660774]; 5beta-cyprinol sulfate.
- hydrogen donor is used to produce 25-hydroxycholesterol, hydrogen acceptor.
- 7alpha-hydroxycholesterol is used to produce 7alpha-hydroxycholest-4-en-3-one [PMID 11067870, 12679481].
- 7alpha-hydroxycholest-4-en-3-one is used to produce 7alpha,12alpha-dihydroxycholest-4-en-3-one [PMID 1400444, 10051404].
- diphosphate(4-) is used to produce ATP, Coenzyme A, cholic acid.
- Each of 3alpha,7alpha,12alpha-trihydroxy-5beta-cholestan-26-oic acid, 3alpha,7alpha,12alpha,24-tetrahydroxy-5beta-cholestan-26-oyl-CoA is used to produce 3alpha,7alpha,12alpha-trihydroxy-24-oxo-5beta-cholestan-26-oyl-CoA.
- 7alpha,26-dihydroxycholesterol is used to produce 7 α,26-Dihydroxy-4-cholesten-3-one.
- 7alpha,12alpha-dihydroxy-5beta-cholestan-3-one is used to produce 5beta-cholestane-3alpha,7alpha,12alpha-triol [PMID 1591235, 3459552, 11158055, 12543708].
- 7alpha-hydroxy-5beta-cholestan-3-one is used to produce 7alpha-hydroxycholest-4-en-3-one; 5beta-cholestane-3alpha,7alpha-diol [PMID 1554355, 1591235, 3459552, 11158055, 12543708].
- 3alpha,7alpha,12alpha-trihydroxy-24-oxo-5beta-cholestan-26-oyl-CoA is used to produce 3alpha,7alpha,12alpha-trihydroxy-5beta-cholest-24-en-26-oyl-CoA, choloyl-CoA, electron donor; propionyl-CoA [PMID 1703300, 10706581, 12543708].
- 3alpha,7alpha-dihydroxy-5beta-cholest-24-enoyl-CoA is used to produce 3alpha,7alpha,24-trihydroxy-5beta-cholestan-26-oyl-CoA [PMID 8902629, 11181649, 16766224].
- 3alpha,7alpha,24-trihydroxy-5beta-cholestan-26-oyl-CoA is used to produce chenodeoxycholoyl-CoA.
- 3alpha,7alpha-dihydroxy-5beta-cholestan-26-al is used to produce 3alpha,7alpha-dihydroxy-5beta-cholestan-26-oic acid [PMID 1708392, 8155713, 9538213, 9660774, 11182138].
- 3alpha,7alpha,12alpha-trihydroxy-5beta-cholest-24-en-26-oyl-CoA is used to produce 3alpha,7alpha,12alpha,24-tetrahydroxy-5beta-cholestan-26-oyl-CoA [PMID 11330072].
- 5beta-cholestane-3alpha,7alpha-diol is used to produce 5beta-cholestane-3alpha,7alpha,26-triol [PMID 1708392, 2019602, 9660774].
- 7alpha,12alpha-dihydroxycholest-4-en-3-one is used to produce 7alpha,12alpha-dihydroxy-5beta-cholestan-3-one [PMID 7508385, 12543708].
- 5beta-cholestane-3alpha,7alpha,26-triol is used to produce 3alpha,7alpha-dihydroxy-5beta-cholestan-26-al [PMID 1708392, 5487878, 6338006, 6379302, 9660774].
- chenodeoxycholoyl-CoA is used to produce chenodeoxycholic acid, glycochenodeoxycholic acid, glycocholate, taurochenodeoxycholic acid.
- (24S)-24-hydroxycholesterol is used to produce 24R-cholest-5-en-3beta,7-alpha,24-triol.
- 25-hydroxycholesterol is used to produce 7alpha,25-dihydroxycholesterol [PMID 10588945].
- (25R)-cholest-5-ene-3beta,26-diol is used to produce 3beta-hydroxycholest-5-en-26-oic acid, 7alpha,26-dihydroxycholesterol.
- 3beta-hydroxycholest-5-en-26-oic acid is used to produce 3beta,7alpha-Dihydroxy-5-cholestenoate.
- 3beta,7alpha-Dihydroxy-5-cholestenoate is used to produce 7alpha-hydroxy-3-oxo-4-cholestenoic acid.
- ACOX2 controls production of electron donor; 3alpha,7alpha-dihydroxy-5beta-cholest-24-enoyl-CoA [PMID 8387517, 8943006]; 3alpha,7alpha,12alpha-trihydroxy-5beta-cholest-24-en-26-oyl-CoA [PMID 8387517, 8943006, 10709654].
- AKR1C4 controls production of 5beta-cholestane-3alpha,7alpha,12alpha-triol, 5beta-cholestane-3alpha,7alpha-diol [PMID 11158055, 12543708].
- AKR1D1 controls production of 7alpha-hydroxycholest-4-en-3-one; 7alpha,12alpha-dihydroxy-5beta-cholestan-3-one [PMID 7508385, 12543708].
- BAAT controls production of Coenzyme A, glycochenodeoxycholic acid, taurocholic acid; glycocholate, taurochenodeoxycholic acid [PMID 2037576, 8034703, 10884298, 11980911, 12543708, 12663868 and 1 more].
- CH25H controls production of hydrogen acceptor; 25-hydroxycholesterol [PMID 9852097].
- CYP27A1 controls production of 3alpha,7alpha,12alpha-trihydroxy-5beta-cholestan-26-al, 3alpha,7alpha-dihydroxy-5beta-cholestan-26-al, 3alpha,7alpha-dihydroxy-5beta-cholestan-26-oic acid [PMID 1708392, 9660774]; 5beta-cholestane-3alpha,7alpha,12alpha,26-tetrol, 5beta-cholestane-3alpha,7alpha,26-triol [PMID 1708392, 2019602, 9660774]; 3alpha,7alpha,12alpha-trihydroxy-5beta-cholestan-26-oic acid [PMID 1708392, 9210654, 9660774]; 3beta-hydroxycholest-5-en-26-oic acid [PMID 8078928, 9215552, 9660774, 14622972].
- CYP39A1 controls production of 24R-cholest-5-en-3beta,7-alpha,24-triol.
- CYP46A1 controls production of (24S)-24-hydroxycholesterol [PMID 10377398, 11969205, 14640697, 19286353].
- CYP7A1 controls production of 7alpha-hydroxycholesterol [PMID 2384150, 12093894, 12543708, 21147774]; 7alpha,26-dihydroxycholesterol [PMID 9802883, 10588945].
- CYP7B1 controls production of 7alpha,26-dihydroxycholesterol [PMID 9802883, 10588945]; 7alpha,25-dihydroxycholesterol [PMID 10588945]; (25R)-cholest-5-ene-3beta,26-diol, 3beta,7alpha-Dihydroxy-5-cholestenoate.
- CYP8B1 controls production of 7alpha,12alpha-dihydroxycholest-4-en-3-one [PMID 1400444, 10051404].
- HSD17B4 controls production of 3alpha,7alpha,12alpha-trihydroxy-24-oxo-5beta-cholestan-26-oyl-CoA, 3alpha,7alpha,24-trihydroxy-5beta-cholestan-26-oyl-CoA [PMID 8902629, 16766224]; 3alpha,7alpha,12alpha,24-tetrahydroxy-5beta-cholestan-26-oyl-CoA, chenodeoxycholoyl-CoA.
- HSD3B7 controls production of 7 α,26-Dihydroxy-4-cholesten-3-one, 7alpha-hydroxy-3-oxo-4-cholestenoic acid; 7alpha-hydroxycholest-4-en-3-one [PMID 11067870, 12679481].
- LIPA controls production of cholesterol, hexadecanoic acid.
- SCP2 controls production of choloyl-CoA; propionyl-CoA [PMID 1703300, 8656081, 9245689, 10706581, 11734571, 12543708 and 1 more].
- SLC27A5 controls production of 3alpha,7alpha,12alpha-trihydroxy-24-oxo-5beta-cholestan-26-oyl-CoA, ATP, Coenzyme A, chenodeoxycholic acid, cholic acid; 3alpha,7alpha-dihydroxy-5beta-cholestan-26-oyl-CoA [PMID 10479480, 10749848, 11980911].
- Coenzyme A reacts with 3alpha,7alpha,12alpha-trihydroxy-24-oxo-5beta-cholestan-26-oyl-CoA, 3alpha,7alpha,12alpha-trihydroxy-5beta-cholestan-26-oic acid, 3alpha,7alpha-dihydroxy-5beta-cholestan-26-oic acid.
- acceptor reacts with 3alpha,7alpha,12alpha-trihydroxy-24-oxo-5beta-cholestan-26-oyl-CoA.
- glycine reacts with choloyl-CoA; chenodeoxycholoyl-CoA [PMID 6884990, 12810727].
- choloyl-CoA reacts with diphosphate(4-), taurine.
- taurine reacts with chenodeoxycholoyl-CoA [PMID 11980911].
- cholesterol reacts with hydrogen donor.
- cholic acid reacts with chenodeoxycholoyl-CoA.